# dimethylamine:electron-transferring flavoprotein oxidoreductase
KEGG reaction R01588

Equation
Dimethylamine + H2O + Electron-transferring flavoprotein <=> Methylamine + Formaldehyde + Reduced electron-transferring flavoprotein

Compounds
H2O (C00001, H2O)
Formaldehyde (C00067, CH2O)
Methylamine (C00218, CH5N)
Dimethylamine (C00543, C2H7N)
Electron-transferring flavoprotein (C04253)
Reduced electron-transferring flavoprotein (C04570)

Substrate-product pairs
Methylamine / Dimethylamine (RC00556)
Formaldehyde / Dimethylamine (RC00557)

Pathways
Methane metabolism (map00680)
Metabolic pathways (map01100)
Microbial metabolism in diverse environments (map01120)
Carbon metabolism (map01200)

Enzymes
1.5.99.11 Transferred to (EC 1.5.8.1)

Orthologs
dimethylamine/trimethylamine dehydrogenase (dmd-tmd, K00317)

Cross-references
RHEA: 10207
